Possible Homo sapiens genes, matched automatically to the figure's text: PAEP, MUC1

Caption: Hypothetical metabolism of A. succinogenes in MFC system. Module A: The MFC system for electricity power generation. CE: cathode electrode; AE: anode electrode; RE: reference electrode; PEM: proton exchange membrane; Module B: The mechanism of electron emission via NR and energy metabolism via ATPase. NRred: the reduction state of NR; NRox: the oxidation state of NR; Module C: The pathway of succinate synthesis from glycerol. PEP: phosphoenolpyruvate; Module D: The hypothetical mechanism of electron transfer chain coupled with NADH oxidation and cell growth. ETC: electron transfer chain; Ndh: NADH dehydrogenase
Paper: Microbial fuel cell-assisted utilization of glycerol for succinate production by mutant of Actinobacillus succinogenes. Tianwen Zheng, et al. Biotechnol Biofuels. 2021;14:23. PMC7811241, F9
Pathway figure: Hypothetical metabolism of A
